meiosis-inducing protein 1
KEGG ortholog K12764
Symbol: IME1

## Pathways
* Meiosis - yeast (map04113)

## Functional classification
* KEGG Orthology (KO) > Brite Hierarchies > Protein families: genetic information processing > Transcription factors
* Transcription factors > Eukaryotic type > Other transcription factors > Others

## Genes in model organisms
* Saccharomyces cerevisiae (budding yeast): IME1

## References
* Kassir Y et al. Transcriptional regulation of meiosis in budding yeast. Int Rev Cytol 224:111-71 (2003) doi:10.1016/S0074-7696(05)24004-4
* Schwartz S et al. High-resolution mapping reveals a conserved, widespread, dynamic mRNA methylation program in yeast meiosis. Cell 155:1409-21 (2013) doi:10.1016/j.cell.2013.10.047
